A KEGG ortholog group

This ortholog is MORN repeat-containing protein 2.
KEGG ortholog K28922
Symbol: MORN2

[Genes in model organisms]
Homo sapiens (human): MORN2
Rattus norvegicus (rat): Morn2
